Organism: Saccharomyces cerevisiae S288C
Source: YHTP2008, clusters from affinity purification and mass spectrometry

Subunits:
UTR1
YEF1

Complex: High-throughput cluster 350